Organism: Homo sapiens
Source: miRTarBase
Content: experimentally tested microRNA to target interactions; genes are those of the organism named

Weak evidence from HITS-CLIP, PMID 19536157 (5):
TENT5A, KCNS2, ZNF224, FKRP, NLGN2

Weak evidence from HITS-CLIP, PMID 22927820 (1):
ZNF716

Weak evidence from HITS-CLIP, PMID 23313552 (2):
- QPCTL (glutaminyl-peptide cyclotransferase like)
- IRS2 (insulin receptor substrate 2)

Weak evidence from HITS-CLIP, PMID 23824327 (9):
- ATP9A (ATPase phospholipid transporting 9A)
- NAV1 (neuron navigator 1)
- TMEM65 (transmembrane protein 65)
- COA4 (cytochrome c oxidase assembly factor 4 homolog)
- PDPN (podoplanin)
- ONECUT1 (one cut homeobox 1)
- CADM2 (cell adhesion molecule 2)
- SEMA4G (semaphorin 4G)
- WDR26 (WD repeat domain 26)

Weak evidence from HITS-CLIP, PMID 28735896 (1):
NCKAP1

Weak evidence from PAR-CLIP, PMID 20371350 (2):
- GTF3C4 (general transcription factor IIIC subunit 4)
- ZNF516 (zinc finger protein 516)

Weak evidence from PAR-CLIP, PMID 21572407 (4):
TP53RK, AFG2A, FICD, FEM1B

Weak evidence from PAR-CLIP, PMID 22012620 (5):
ADAM28, DDI2, SLC7A11, TNFRSF10B, FRY

Weak evidence from PAR-CLIP, PMID 22100165 (4):
TRIM38, FAM117B, CMTM6, GLP2R

Weak evidence from PAR-CLIP, PMID 22291592 (1):
- FUT4 (fucosyltransferase 4)

Weak evidence from PAR-CLIP, PMID 23446348 (3):
- KLHL15 (kelch like family member 15)
- PPIL4 (peptidylprolyl isomerase like 4)
- TRIM66 (tripartite motif containing 66)

Weak evidence from PAR-CLIP, PMID 23592263 (2):
ARRB1 LDHA

Weak evidence from PAR-CLIP, PMID 26701625 (4):
PLEKHG5, PXN, SETD1B, ZMIZ2

Weak evidence from PAR-CLIP, PMID 27292025 (3):
CEP57, COX8A, LDLR

microRNA: hsa-miR-3913-3p
